Candidate Homo sapiens genes, from OCR of the figure and alias matching: NAPRT, QPRT, LDHA, NAMPT
Candidate Mus musculus genes, from OCR of the figure and alias matching: Naprt, Qprt, Hk, pk, Ldha, Nampt

Caption: Schematic representation of different metabolic responses in acquiring FK866 resistance in CEM RES (a) and MDA RES (b) cells. CEM RES cells are NAPRT-negative and QPRT-positive cells and appear to increase the de novo pathway for NAD production. The metabolic resistance of CEM is more dependent on glycolysis and LDHA activity whereas MDA RES shows very low level of QPRT and primarily rely on LDHA activity for its resistance to FK866. The small molecules having a pro-death pharmacological effect are indicated in green. Abbreviations: NAD, nicotinamide adenine dinucleotide; NA, nicotic acid; NAMN, nicotinic acid mononucleotide; NAAD, nicotinic acid adenine dinucleotide, NAPRT, nicotinic acid phosphoribosyltransferase; NMNAT, nicotinamide mononucleotide adenylyltransferase; NADS, NAD synthase; NAM, nicotinamide; NMN, nicotinamide mononucleotide; NAMPT, nicotinamide phosphoribosyltransferase; NR, nicotinamide riboside; NRK, nicotinamide riboside kinase; QPRT, quinolinate phosphoribosyltransferase; HK, hexokinase; PFK, phosphofructokinase; PK, pyruvate kinase; LDH, lactate dehydrogenase; Gln, glutamine; Glu, glutamic acid; GSK, LDHA inhibitor; 2DG, 2-deoxyglucose; JPH, JPH203; L-Asp, l-asparaginase; GSK, GSK2837808A; LAT1, L-type amino acid transporter 1
Paper: Cancer cell metabolic plasticity allows resistance to NAMPT inhibition but invariably induces dependence on LDHA. Natthakan Thongon, et al. Cancer Metab. 2018;6:1. PMC5844108, F10
Pathway figure: Different metabolic responses in acquiring FK866 resistance in CEM RES (a) and MDA RES (b) cells
